Ubiquitous AP-3 Adaptor complex, sigma3b variant
Organism: Homo sapiens
Complex Portal accession: CPX-5052
Also called: AP-3 complex; beta3A-AP-3 complex; AP-3 complex, sigma3b variant; Adaptor protein complex 3; beta3A-AP-3 complex, sigma3b variant
Assembly: Heterotetramer

Adaptor complex that links clathrin to the membrane surface of endosomal vesicles and is required for the biogenesis of specialized organelles of the endosomal-lysosomal system, such as melanosomes and platelet dense granules. Once RAB32 (Q13637) and RAB38 (P57729) are activated by BLOC-3 (CPX-5043), they interact with AP-3, AP-1 (CPX-5047, CPX-5048 and CPX-5049) and BLOC-2 (CPX-5044) complexes which function as adaptor complexes on early/recycling endosome tubules, where cargoes are loaded into vesicles or transport intermediates and transported to nascent melanosomes and platelet dense granules. Defects in AP-3 are related to the Hermansky-Pudlak syndrome.

Properties: Member of the adaptor protein (AP) complex family, which includes AP-1, AP-2, AP-3, AP-4 and AP-5 complex. All AP complexes are made of four different types of adaptin chains: one small sigma chain; one medium mu chain; and two large chains, a beta and gamma in AP-1, alpha in AP-2, delta in AP-3, epsilon in AP-4 and zeta in AP-5. AP complexes also share similar structure, constituted of an 90 x 70 x 70 A globular core or head flanked by two approximately 30 A globular appendages or ears. The stalk or hinge that joins the head to the ears is thought to be flexible because the disposition of the ears with respect to the head can vary.

Gene Ontology: vesicle-mediated transport (GO:0016192); clathrin-coated vesicle cargo loading, AP-3-mediated (GO:0035654); AP-3 adaptor complex (GO:0030123); clathrin binding (GO:0030276); early endosome (GO:0005769); platelet dense granule organization (GO:0060155); melanosome assembly (GO:1903232); cargo adaptor activity (GO:0140312)

Components:
- AP3B1 (AP-3 complex subunit beta-1, UniProt O00203), 1 copy
- AP3D1 (AP-3 complex subunit delta-1, UniProt O14617), 1 copy
- AP3S2 (AP-3 complex subunit sigma-2, UniProt P59780), 1 copy
- AP3M1 (AP-3 complex subunit mu-1, UniProt Q9Y2T2), 1 copy

Disease: Hermansky-Pudlak syndrome [MONDO:0019312]: Hermansky-Pudlak syndrome (HSP) is a multi-system disorder characterized by oculocutaneous albinism, bleeding diathesis and, in some cases, neutropenia, pulmonary fibrosis, or granulomatous colitis. HPS comprises eight known disorders (HPS-1 to HPS-8), the majority of which present with the same clinical phenotype to varying degrees of severity.
hu.MAP: huMAP3_03149.1, huMAP3_13727.1
Evidence: biological system reconstruction evidence based on inference from background scientific knowledge used in manual assertion (ECO:0005547)
References: PMID 19497727, PMID 23247405, PMID 10611976